Organism: Methylibium petroleiphilum PM1
Source: RegPrecise 3
Regulator type: RNA regulatory element
Size: 4 genes in 2 operons
Method: comparative genomics reconstruction; positions are relative to the first gene's start codon

Regulated operons:
- ahcY-COG1189-metF. Element: CTTTCGAGGAGCGTT... at -148 (score 63.1). Genes: ahcY (Mpe_A3286): Adenosylhomocysteinase (EC 3.3.1.1); COG1189 (Mpe_A3287): S-adenosyl-L-methionine-dependent ribosomal RNA methyltransferase; metF (Mpe_A3288): 5,10-methylenetetrahydrofolate reductase (EC 1.5.1.20).
- metH. Element: TGCTCGAGGAGCGTT... at -163 (score 41.2). Genes: metH (Mpe_A0168): 5-methyltetrahydrofolate--homocysteine methyltransferase (EC 2.1.1.13).

Regulon: SAH_riboswitch regulon
Biological process: Methionine metabolism
Effector: S-adenosylhomocysteine
Regulator family: RF01057
Regulog: SAH_riboswitch - Comamonadaceae
